Curated chemical-gene interactions, Comparative Toxicogenomics Database
Organism: Mus musculus

The compound results in increased expression of mRNA:
- Cat, Gpx4, Nos2, Sod1 (PMID 20193682)

The compound results in increased expression of protein:
- Cat (PMID 20193682)

Effects on cell and tissue processes:
- the compound results in increased membrane lipid catabolic process, in Liver (PMID 20193682)
- the compound results in increased membrane lipid catabolic process, in Spleen (PMID 20193682)

Compound: Pyrimethamine (MeSH D011739)
